Organism: Ignicoccus hospitalis (strain KIN4/I / DSM 18386 / JCM 14125)

Member: Phosphomethylpyrimidine synthase, gene thiC (Igni_0104), UniProt A8A8N6, EC 4.1.99.17
  5-amino-1-(5-phospho-beta-D-ribosyl)imidazole + S-adenosyl-L-methionine = 4-amino-2-methyl-5-(phosphooxymethyl)pyrimidine + CO + 5'-deoxyadenosine + formate + L-methionine + 3 H(+) [RHEA:24840]
  Cofactors: [4Fe-4S] cluster
  Function: Catalyzes the synthesis of the hydroxymethylpyrimidine phosphate (HMP-P) moiety of thiamine from aminoimidazole ribotide (AIR) in a radical S-adenosyl-L-methionine (SAM)-dependent reaction.
  Evidence for the pathway: by sequence model

Pathway: thiamine diphosphate biosynthesis (cofactor biosynthesis) in Ignicoccus hospitalis (strain KIN4/I / DSM 18386 / JCM 14125).
